A drug group

The drug group described above: Afamelanotide
KEGG drug group DG02991

[Members]
D10511  Afamelanotide (USAN/INN)
D11334  Afamelanotide acetate (USAN)  <US>

[Comment]
ATC code: D02BB02
